TEKTIP1 (Homo sapiens): relations recorded in Comparative Toxicogenomics Database

TEKTIP1 is affected by acrylamide [PMID 32763439]; butanal [PMID 26079696]; cisplatin [PMID 27392435]; pentanal [PMID 26079696]; silicon dioxide [PMID 25895662]; valproic acid [PMID 29154799].